Caption: (A) The nitro reduction pathway: six electrons are required for a full nitro reduction, but nitroso and hydroxylamine intermediates could also be formed during this process. (B) A schematic presentation of the anaerobic AO catalytic cycle for O6BG as the oxidative substrate and dantrolene as the reductive substrate. The electron flow pathway from the MoCo site to the FAD site through the two iron-sulfur clusters is presented with a dashed arrow. The electron leakage through nitroso and hydroxylamine intermediates formed as a result of incomplete nitro reduction can pose a risk of TDI of the enzyme (orange dotted arrow). However, this is not the case for O6BG oxidation by AO.
Paper: Site-Directed Mutagenesis at the Molybdenum Pterin Cofactor Site of the Human Aldehyde Oxidase: Interrogating the Kinetic Differences Between Human and Cynomolgus Monkey. Armina Abbasi, et al. Drug Metab Dispos. 2020 Dec;48(12):1364-1371. PMC7718725, F2
Pathway figure: Site-Directed Mutagenesis at the Molybdenum Pterin Cofactor Site of the Human Aldehyde Oxidase: Interrogating the Kinetic Differences Between Human and Cynomolgus Monkey
